CDP-4-dehydro-6-deoxyglucose reductase
Rhea reaction RHEA:19657

Enzyme classification: EC 1.17.1.1, CDP-4-dehydro-6-deoxyglucose reductase
Equation: CDP-4-dehydro-3,6-dideoxy-alpha-D-glucose + NADP(+) + H2O = CDP-4-dehydro-6-deoxy-alpha-D-glucose + NADPH + H(+)
Participants:
- CDP-4-dehydro-3,6-dideoxy-alpha-D-glucose [CDP-4-dehydro-3,6-dideoxy-α-D-glucose(2−)]: CHEBI:70783; formula C15H21N3O14P2, charge -2; SMILES C[C@H]1O[C@H](OP(=O)([O-])OP(=O)([O-])OC[C@H]2O[C@@H](n3ccc(N)nc3=O)[C@H](O)[C@@H]2O)[C@H](O)CC1=O
- NADP(+) [NADP(3−)]: CHEBI:58349; formula C21H25N7O17P3, charge -3; SMILES NC(=O)c1ccc[n+]([C@@H]2O[C@H](COP(=O)([O-])OP(=O)([O-])OC[C@H]3O[C@@H](n4cnc5c(N)ncnc54)[C@H](OP(=O)([O-])[O-])[C@@H]3O)[C@@H](O)[C@H]2O)c1
- H2O [water]: CHEBI:15377; formula H2O, charge 0; SMILES O
- CDP-4-dehydro-6-deoxy-alpha-D-glucose [CDP-4-dehydro-6-deoxy-α-D-glucose(2−)]: CHEBI:138808; formula C15H21N3O15P2, charge -2; SMILES C[C@H]1O[C@H](OP(=O)([O-])OP(=O)([O-])OC[C@H]2O[C@@H](n3ccc(N)nc3=O)[C@H](O)[C@@H]2O)[C@H](O)[C@@H](O)C1=O
- NADPH [NADPH(4−)]: CHEBI:57783; formula C21H26N7O17P3, charge -4; SMILES NC(=O)C1=CN([C@@H]2O[C@H](COP(=O)([O-])OP(=O)([O-])OC[C@H]3O[C@@H](n4cnc5c(N)ncnc54)[C@H](OP(=O)([O-])[O-])[C@@H]3O)[C@@H](O)[C@H]2O)C=CC1
- H(+) [hydron]: CHEBI:15378; formula H, charge 1; SMILES [H+]
Reaction SMILES (left to right): C[C@H]1O[C@H](OP(=O)([O-])OP(=O)([O-])OC[C@H]2O[C@@H](N3C=CC(N)=NC3=O)[C@H](O)[C@@H]2O)[C@H](O)CC1=O.NC(=O)C1=CC=C[N+]([C@@H]2O[C@H](COP(=O)([O-])OP(=O)([O-])OC[C@H]3O[C@@H](N4C=NC5=C4N=CN=C5N)[C@H](OP(=O)([O-])[O-])[C@@H]3O)[C@@H](O)[C@H]2O)=C1.[H]O[H]>>C[C@H]1O[C@H](OP(=O)([O-])OP(=O)([O-])OC[C@H]2O[C@@H](N3C=CC(N)=NC3=O)[C@H](O)[C@@H]2O)[C@H](O)[C@@H](O)C1=O.NC(=O)C1=CN([C@@H]2O[C@H](COP(=O)([O-])OP(=O)([O-])OC[C@H]3O[C@@H](N4C=NC5=C4N=CN=C5N)[C@H](OP(=O)([O-])[O-])[C@@H]3O)[C@@H](O)[C@H]2O)C=CC1.[H+]
Status: approved, chemically balanced.
Cross-references: MetaCyc 1.17.1.1-RXN; KEGG R03392

Literature: PMID:4152100, PMID:4389672, PMID:7826006
